Organism: Arabidopsis thaliana

## Subunits
succinate dehydrogenase [ubiquinone] flavoprotein subunit 1 (SDH1-1, UniProt O82663), EC 1.3.5.1. Succinate dehydrogenase [ubiquinone] flavoprotein subunit is a component of complex II in oxidative phosphorylation that transfers electrons from succinate to ubiquinone (coenzyme Q). In Arabidopsis thaliana, it is encoded by two genes (SDH1-1, SDH1-2). It requires FAD as a cofactor.
succinate dehydrogenase [ubiquinone] iron-sulfur subunit 1 (SDH2-1, UniProt Q8LBZ7), EC 1.3.5.1. Succinate dehydrogenase [ubiquinone] iron-sulfur subunit is a component of complex II of oxidative phosphorylation. It is part of the iron-sulfur protein (IP) and transfers electrons from succinate to ubiquinone (coenzyme Q). In Arabidopsis thaliana, it is encoded by three genes (SDH2-1, SDH2-2, SDH2-3).
succinate dehydrogenase subunit 3-1 (SDH3-1, UniProt P0DKI0). Succinate dehydrogenase subunit 3 is a component of complex II of oxidative phosphorylation which anchors the membrane.
succinate dehydrogenase subunit 4 (SDH4, UniProt Q941A0). Succinate dehydrogenase subunit 4 is a component of complex II of oxidative phosphorylation that anchors the membrane.
succinate dehydrogenase subunit 5 (SDH5, UniProt Q9SX77). Succinate dehydrogenase subunit 5 is a component of complex II of oxidative phosphorylation.
succinate dehydrogenase subunit 6 (SDH6, UniProt Q941A6). Succinate dehydrogenase subunit 6 is a component of complex II of oxidative phosphorylation.
succinate dehydrogenase subunit 7A (SDH7A, UniProt Q9C5E8). Succinate dehydrogenase subunit 7A is a component of complex II of oxidative phosphorylation. In Arabidopsis thaliana, it is encoded by two genes (SDH7A, SDH7B).
succinate dehydrogenase subunit 8 (SDH8, UniProt Q9SKE0). Succinate dehydrogenase subunit 8 is a component of complex II of oxidative phosphorylation.

## Reactions catalysed
Succinic acid => Fumaric acid + 2 Hydrogen Ion + 2 Electron
2 Hydrogen Ion + 2 Electron + ubiquinone => an ubiquinol

Enzyme or complex: succinate dehydrogenase complex